Pathway: 1-deoxy-D-xylulose 5-phosphate biosynthesis
Organism: Mycolicibacterium paratuberculosis (strain ATCC BAA-968 / K-10) (Mycobacterium paratuberculosis)

Class: Metabolic intermediate biosynthesis

Sub-pathway: 1-deoxy-D-xylulose 5-phosphate from D-glyceraldehyde 3-phosphate and pyruvate
Step 1 of 1: 1-deoxy-D-xylulose-5-phosphate synthase, gene dxs (MAP_2803c), UniProt Q73W57, EC 2.2.1.7
  D-glyceraldehyde 3-phosphate + pyruvate + H(+) = 1-deoxy-D-xylulose 5-phosphate + CO2 [RHEA:12605]
  Cofactors: Mg(2+), thiamine diphosphate
  Function: Catalyzes the acyloin condensation reaction between C atoms 2 and 3 of pyruvate and glyceraldehyde 3-phosphate to yield 1-deoxy-D-xylulose-5-phosphate (DXP).
  Evidence for the pathway: by sequence model
